EC 3.5.4.4: adenosine deaminase (BRENDA) (part 3 of 6)
Reaction: adenosine + H2O = Inosine + NH3

Mohamed, T.M. Adenosine deaminase from camel tick Hyalomma dromedarii: purification and characterization (2006), Exp. Appl. Acarol., 40, 101-111.
Organisms: Hyalomma dromedarii
Protein: three enzyme forms ADAI, ADAII and ADAIII
Natural substrates and products: adenosine + H2O -> inosine + NH3 (adenosine deaminase is involved in purine metabolism and is a key enzyme for the control of the cellular levels of adenosine)
Substrates and products: 2'-deoxyadenosine + H2O -> 2'-deoxyinosine + NH3; adenosine + H2O -> inosine + NH3
Metals and ions: Ba2+; Hg2+; lithium ion; Mg2+ (91% inhibition); Ni2+; Zn2+
KM: 0.5 mM for adenosine (pH 7.5, 37°C, ADAII)
Specific activity: 1.32 µmol/min/mg (enzyme at day 9 of embryogenesis); 1.99 µmol/min/mg (enzyme at the first day of embryogenesis); 2.16 µmol/min/mg (enzyme at day 24 of embryogenesis); 150.8 µmol/min/mg (purified ADAII)
Source tissue: embryo (enzyme activity during embryogenesis, overview)
Subunits: monomer (1 x 42000, ADAII, SDS-PAGE)
Molecular weight: 42000 Da (ADAII, gel filtration)
pH optimum: 7.5 (ADAII)
pH range: 5-9 (20% of maximal activity at pH 5.5, 23% at pH 9.0, pH profile)
Temperature optimum: 40 °C (ADAII)
Temperature range: 10-80 °C (temperature profile)
Thermal stability: 10-80 °C (stable up to 40°C, loss of 85% of activity at 70°C, thermal stability profile, overview)
Purification: native enzymes ADAI, ADAII and ADAIII, separation by acetone precipitation and anion exchange chromatography, 2fold purification of ADA1 and 5fold of ADAIII, further purification 62.9fold to homogeneity of ADAII by gel filtration
Names used: ADAI; ADAII; ADAIII

Ali, E.M. Fasciola gigantica: purification and characterization of adenosine deaminase (2008), Exp. Parasitol., 119, 285-290.
Organisms: Fasciola gigantica
Natural substrates and products: adenosine + H2O -> inosine + NH3
Substrates and products: 2'-deoxyadenosine + H2O -> 2'-deoxyinosine + NH3 (ADAII shows 88% of the activity with adenosine); 2'-deoxyguanosine + H2O -> 2'-deoxyxanthosine + NH3 (ADAII shows 41% of the activity with adenosine); adenine + H2O -> hypoxanthine + NH3 (ADAII shows 70% of the activity with adenosine); adenosine + H2O -> inosine + NH3 (preferred substrate); guanine + H2O -> xanthine + NH3 (ADAII shows 47% of the activity with adenosine); guanosine + H2O -> xanthosine + NH3 (ADAII shows 75% of the activity with adenosine)
Metals and ions: Mg2+ (activates)
Inhibitors (-): Ba2+ (44% inhibition at 5 mM); Ca2+ (69% inhibition at 5 mM); Cu2+ (81% inhibition at 5 mM); Hg2+ (88% inhibition at 5 mM); Mn2+ (85% inhibition at 5 mM); Ni2+ (61% inhibition at 5 mM); Zn2+ (65% inhibition at 5 mM)
KM: 1 mM for adenosine (pH 7.2, 37°C, ADAII)
Specific activity: 75.7 U/g tissue, ADAII; 4.4 µmol/min/mg (partially purified ADAI); 62.7 µmol/min/mg (purified ADAII)
Subunits: x * 29000, ADAII, SDS-PAGE
Molecular weight: 29000 Da (x * 29000, ADAII, SDS-PAGE)
pH optimum: 7.5 (ADAII)
pH range: 5-9.5 (ADAII shows 7% of maximal activity at pH 5.5 and 86% at pH 9.0)
Temperature optimum: 40 °C (ADAII)
Temperature range: 10-80 °C (activity range of ADAII)
Thermal stability: 40 °C (ADAII, stable up to); 90 °C (loss of 95% activity, ADAII)
Purification: native ADAI 12.3fold by acetone precipitation and ion exchange chromatography, native ADAII 176.6fold by acetone precipitation, ion exchange chromatography, and gel filtration to homogeneity
Names used: ADA; ADAI; ADAII

Sadat Hayatshahi, S.H.; Abdolmaleki, P.; Ghiasi, M.; Safarian, S. QSARs and activity predicting models for competitive inhibitors of adenosine deaminase (2007), FEBS Lett., 581, 506-514.
Organisms: Homo sapiens
Natural substrates and products: adenosine + H2O -> inosine + NH3
Substrates and products: adenosine + H2O -> inosine + NH3 (detailed quantitative structure-activity relationship, QSAR, nonlinear modeling and analysis, descriptor generation and selection, overview)
Names used: ADA

Tyler, P.C.; Taylor, E.A.; Froehlich, R.F.; Schramm, V.L. Synthesis of 5-methylthio coformycins: specific inhibitors for malarial adenosine deaminase (2007), J. Am. Chem. Soc., 129, 6872-6879.
Organisms: Bos taurus, Homo sapiens, Plasmodium falciparum
Protein: calf [Bos taurus]
Natural substrates and products: 5'-methylthioadenosine + H2O -> 5'-methylthioinosine + NH3 [Plasmodium falciparum]; adenosine + H2O -> inosine + NH3 [Homo sapiens, Bos taurus]; adenosine + H2O -> inosine + NH3 (adenosine deamination is involved in the essential pathway of purine salvage in Plasmodium falciparum, and inhibition of purine salvage results in parasite death) [Plasmodium falciparum]
Substrates and products: adenosine + H2O -> inosine + NH3 [Plasmodium falciparum]; no activity with 5'-methylthioadenosine [Homo sapiens, Bos taurus]
Inhibitors (-): 2'-deoxycoformycin (a natural product transition state analogue inhibitor) [Bos taurus, Homo sapiens, Plasmodium falciparum]; 5'-methylthio-2'-deoxycoformycin [Plasmodium falciparum]; 5'-methylthiocoformycin [Plasmodium falciparum]; coformycin (a natural product transition state analogue inhibitor) [Bos taurus, Homo sapiens, Plasmodium falciparum]; no inhibition of the bovine enzyme by 5'-methylthiocoformycin and 5'-methylthio-2'-deoxycoformycin [Bos taurus]; no inhibition of the human enzyme by 5'-methylthiocoformycin and 5'-methylthio-2'-deoxycoformycin [Homo sapiens]
Ki: 0.00000043 mM for 5'-methylthiocoformycin [Plasmodium falciparum]; 0.00000079 mM for 5'-methylthio-2'-deoxycoformycin [Plasmodium falciparum]
Source tissue: commercial preparation [Homo sapiens, Bos taurus]; erythrocyte [Homo sapiens]; spleen [Bos taurus]
pH optimum: 7 (assay at) [Homo sapiens, Bos taurus, Plasmodium falciparum]
Temperature optimum: 30 °C (assay at) [Homo sapiens, Bos taurus, Plasmodium falciparum]
Cloning: expression of His-tagged enzyme in Escherichia coli strain BL21 [Plasmodium falciparum]
Purification: recombinant His-tagged enzyme from Escherichia coli strain BL21 by nickel affinity chromatography [Plasmodium falciparum]
Application: pharmacology (Plasmodium falciparum-specific inhibitors of adenosine deaminase have potential for development as antimalarials without inhibition of host enzyme) [Plasmodium falciparum]
Names used: ADA [Homo sapiens, Bos taurus, Plasmodium falciparum]

Ajloo, D.; Saboury, A.A.; Haghi-Asli, N.; Ataei-Jafarai, G.; Moosavi-Movahedi, A.A.; Ahmadi, M.; Mahnam, K.; Namaki, S. Kinetic, thermodynamic and statistical studies on the inhibition of adenosine deaminase by aspirin and diclofenac (2007), J. Enzyme Inhib. Med. Chem., 22, 395-406.
Organisms: Bos taurus
Protein: calf
Inhibitors (-): Acetylsalicylic acid; diclofenac (competitive at 27°C, uncompetitive at 37°C)
Ki: kinetics and thermodynamic effects of inhibitors, QSAR analysis, overview; 0.03 mM for diclofenac (pH 7.5, 37°C); 0.0428 mM for Acetylsalicylic acid (pH 7.5, 27°C); 0.0564 mM for diclofenac (pH 7.5, 27°C); 0.0968 mM for Acetylsalicylic acid (pH 7.5, 37°C)
Source tissue: commercial preparation; intestine (mucosa, commercial preparation)
pH optimum: 7.5 (assay at)
Temperature optimum: 27-37 °C (assay at)
Names used: ADA

Alunni, S.; Orru, M.; Ottavi, L. A study on the inhibition of adenosine deaminase (2008), J. Enzyme Inhib. Med. Chem., 23, 182-189.
Organisms: Bos taurus
Natural substrates and products: adenosine + H2O -> inosine + NH3
Inhibitors (-): 2-Aminopurine (competitive inhibition); 4-aminopyridine (competitive inhibition); 4-aminopyrimidine (competitive inhibition); 4-hydroxypyridine (competitive inhibition); adenine (competitive inhibition); Inosine (competitive inhibition); phenylhydrazine (competitive inhibition); purine (competitive inhibition)
Ki: inhibition kinetics; 0.17 mM for adenine (pH 7.5, 25°C); 0.25 mM for phenylhydrazine (pH 7.5, 25°C); 0.33 mM for 2-Aminopurine (pH 7.5, 25°C); 0.35 mM for Inosine (pH 7.5, 25°C); 1.1 mM for purine (pH 7.5, 25°C); 1.3 mM for 4-aminopyrimidine (pH 7.5, 25°C); 1.4 mM for 4-hydroxypyridine (pH 7.5, 25°C); 1.8 mM for 4-aminopyridine (pH 7.5, 25°C)
Specific activity: 60-130 µmol/min/mg (purified commercial preparation from spleen)
Source tissue: commercial preparation (from spleen); spleen
pH optimum: 7.5 (assay at)
Temperature optimum: 25 °C (assay at)
Names used: ADA

Van De Wiele, C.J.; Joachims, M.L.; Fesler, A.M.; Vaughn, J.G.; Blackburn, M.R.; McGee, S.T.; Thompson, L.F. Further differentiation of murine double-positive thymocytes is inhibited in adenosine deaminase-deficient murine fetal thymic organ culture (2006), J. Immunol., 176, 5925-5933.
Organisms: Mus musculus, Mus musculus C57BL/6
Protein: C57BL/6 mice [Mus musculus, Mus musculus C57BL/6]
Natural substrates and products: adenosine + H2O -> inosine + NH3 (the enzyme is important in thymocyte development, especially in late stages, overview) [Mus musculus, Mus musculus C57BL/6]
Substrates and products: adenosine + H2O -> inosine + NH3 [Mus musculus, Mus musculus C57BL/6]
Inhibitors (-): 2'-deoxycoformycin [Mus musculus]
Source tissue: thymus [Mus musculus]
Variants: ADA-deficiency in mice inhibits the further differentiation of double positive CD4+CD8+ thymocytes in fetal thymic organ culture, the later stages of thymocyte development are sensitive to a lack of ADA, the block is mediated by a mitochondria-dependent mechanism. ADA-deficient cultures are partially rescued by the pan-caspase inhibitor carbobenzoxy-Val-Ala-Asp-fluoromethyl ketone or by the use of Apaf-1-deficient mice lacking apoptotic protease-activating factor-1, overview [Mus musculus]
Names used: ADA [Mus musculus]

Ujjinamatada, R.K.; Phatak, P.; Burger, A.M.; Hosmane, R.S. Inhibition of adenosine deaminase by analogues of adenosine and inosine, incorporating a common heterocyclic base, 4(7)-amino-6(5)H-imidazo[4,5-d]pyridazin-7(4)one (2008), J. Med. Chem., 51, 694-698.
Organisms: Bos taurus
Protein: calf
Natural substrates and products: adenosine + H2O -> inosine + NH3
Inhibitors (-): 2'-deoxy-4-amino-1-(beta-D-ribofuranosyl)-3H-imidazo[4,5-d]pyridazin-7-(6H)-one; 2'-deoxy-7-amino-1-(beta-D-ribofuranosyl)-1H-imidazo[4,5-d]pyridazin-4-(5H)-one; 4-amino-1-(beta-D-ribofuranosyl)-3H-imidazo[4,5-d]pyridazin-7-(6H)-one; 5-carbamimidoyl-1-(beta-D-ribofuranosyl)-1H-imidazole-4-carbohydrazide; 7-amino-1-(beta-D-ribofuranosyl)-1H-imidazo[4,5-d]pyridazin-4-(5H)-one; cytotoxic effects of inhibitors against human breast cancer cell lines MCF-7 and MCF-10A
Ki: 0.0106 mM for 4-amino-1-(beta-D-ribofuranosyl)-3H-imidazo[4,5-d]pyridazin-7-(6H)-one (pH 7.4, 25°C); 0.0121 mM for 2'-deoxy-4-amino-1-(beta-D-ribofuranosyl)-3H-imidazo[4,5-d]pyridazin-7-(6H)-one (pH 7.4, 25°C); 0.0265 mM for 5-carbamimidoyl-1-(beta-D-ribofuranosyl)-1H-imidazole-4-carbohydrazide (pH 7.4, 25°C); 0.0514 mM for 7-amino-1-(beta-D-ribofuranosyl)-1H-imidazo[4,5-d]pyridazin-4-(5H)-one (pH 7.4, 25°C); 0.052 mM for 2'-deoxy-7-amino-1-(beta-D-ribofuranosyl)-1H-imidazo[4,5-d]pyridazin-4-(5H)-one (pH 7.4, 25°C)
Source tissue: commercial preparation; intestine (mucosa, commercial preparation)
pH optimum: 7.4 (assay at)
Temperature optimum: 25 °C (assay at)
Names used: ADA

Antonioli, L.; Fornai, M.; Colucci, R.; Ghisu, N.; Da Settimo, F.; Natale, G.; Kastsiuchenka, O.; Duranti, E.; Virdis, A.; Vassalle, C.; La Motta, C.; Mugnaini, L.; Breschi, M.C.; Blandizzi, C.; Del Taca, M. Inhibition of adenosine deaminase attenuates inflammation in experimental colitis (2007), J. Pharmacol. Exp. Ther., 322, 435-442.
Organisms: Rattus norvegicus
Protein: albino male Sprague-Dawley rats
Natural substrates and products: adenosine + H2O -> inosine + NH3; adenosine modulates the immune system and inhibits inflammation via reduction of cytokine biosynthesis and neutrophil functions, enzyme inhibition reduces inflammation in experimental colitis, overview
Inhibitors (-): 4-amino-2-(2-hydroxy-1-decyl)pyrazole[3,4-d]pyrimidine (i.e. APP); erythro-9-(2-hydroxy-3-nonyl)adenine hydrochloride (i.e. EHNA)
Source tissue: colon
pH optimum: 7.2 (assay at)

Kemeny-Beke, A.; Jakab, A.; Zsuga, J.; Vecsernyes, M.; Karsai, D.; Pasztor, F.; Grenczer, M.; Szentmiklosi, A.J.; Berta, A.; Gesztelyi, R. Adenosine deaminase inhibition enhances the inotropic response mediated by A1 adenosine receptor in hyperthyroid guinea pig atrium (2007), Pharmacol. Res., 56, 124-131.
Organisms: Cavia porcellus
Protein: eu- and hyperthyroid guinea pigs
Natural substrates and products: adenosine deaminase inhibition enhances the efficiency of signal transduction and inotropic response mediated by A1 adenosine receptor in hyperthyroid guinea pig atrium via elevated intracellular adenosine levels, overview
Inhibitors (-): erythro-9-(2-hydroxy-3-nonyl)adenine; pentostatin (i.e. 2'-deoxycoformycin, a selective ADA inhibitor)
Source tissue: heart (atrium)
Names used: ADA

Kowalczyk, E.; Kopff, M.; Kowalski, J.; Kopff, A.; Mikhailidis, D.P.; Barylski, M.; Banach, M. Effect of cardiovascular drugs on adenosine deaminase activity (2008), Angiology, 59, 740-744.
Organisms: Oryctolagus cuniculus
Substrates and products: adenosine + H2O -> inosine + NH3
Inhibitors (-): aspirin (significantly decreases adenosine deaminase activity, the half-life of adenosine will be lengthened as a consequence of decreased adenosine deaminase activity); erythro-9-(2-hydroxy-3-nonyl)-adenine (0.1 mM concentration, ADA2 is practically unaffected; 0.1 mM concentration, complete and reversible inhibition); isosorbide mononitrate (significantly decreases adenosine deaminase activity, the half-life of adenosine will be lengthened as a consequence of decreased adenosine deaminase activity); metoprolol (significantly decreases adenosine deaminase activity, the half-life of adenosine will be lengthened as a consequence of decreased adenosine deaminase activity); ADA1 activity is not changed significantly by aspirin, metoprolol, isosorbide mononitrate, and molsidominemolsidomine; molsidomine does not influence plasma adenosine deaminase activity significantly; simvastatin (inhibits ADA1 activity by 46.7%; significantly decreases adenosine deaminase activity, the half-life of adenosine will be lengthened as a consequence of decreased ADA activity)
Localisation: cytoplasm; extracellular
Source tissue: blood plasma; erythrocyte
Names used: ADA1; ADA2; adenosine deaminase

Belle, L.P.; De Bona, K.S.; Abdalla, F.H.; Pimentel, V.C.; Pigatto, A.S.; Moretto, M.B. Comparative evaluation of adenosine deaminase activity in cerebral cortex and hippocampus of young and adult rats: effect of garlic extract (Allium sativum L.) on their susceptibility to heavy metal exposure (2009), Basic Clin. Pharmacol. Toxicol., 104, 408-413.
Organisms: Rattus norvegicus
Protein: male Wistar rats 7-(P7) and 60-day-old (P60)
Substrates and products: adenosine + H2O -> inosine + NH3
Inhibitors (-): methylmercury (concentration 0.1, 1.0, 20 M, inhibits adenosine deaminase activity in 7- and 60-day-old rats in a concentration-dependent manner, glutathione (50 microM) and dithiothreitol (50 microM) prevent the reduction of adenosine deaminase activity both in cerebral cortex and hippocampus, garlic alcoholic extract (100 microg/ml) abolishes the reduction of adenosine deaminase); Sodium selenate (does not alter enzyme activity)
Specific activity: adenosine deaminase activity is higher in young rat brains when compared to the 60-day-old rats and is higher in hippocampus when compared to the cerebral cortex
Source tissue: cerebral cortex; hippocampus
Names used: adenosine deaminase

Kinoshita, T.; Tada, T.; Nakanishi, I. Conformational change of adenosine deaminase during ligand-exchange in a crystal (2008), Biochem. Biophys. Res. Commun., 373, 53-57.
Organisms: Bos taurus
Protein: ADA (P56658)
Inhibitors (-): erythro-9-(2-hydroxy-3-nonyl)adenine hydrochloride
Source tissue: intestine
Crystal structure: crystal structure of adenosine deaminase ligated with (+)-erythro-9-(2-hydroxy-3-nonyl)adenine (EHNA), vapor diffusion, sitting drop, 2 M ammonium sulfate, 2% 2-methyl-2, 4-pentanediol, 0.1 M MES buffer, pH 6.0, temperature 293K, , X-ray diffraction structure determination and analysis at 2.52 A resolution, space group P 43 21 2, EHNA induces conformational change of adenosine deaminase to the open form in the crystalline state, structural comparison between the EHNA-ADA complex and the 1-eaza-adenosine-ADA complex
Names used: ADA; adenosine deaminase

Sharoyan, S.G.; Antonyan, A.A.; Mardanyan, S.S.; Lupidi, G.; Cuccioloni, M.; Angeletti, M.; Cristalli, G. Complex of dipeptidyl peptidase II with adenosine deaminase (2008), Biochemistry (Moscow), 73, 943-949.
Organisms: Bos taurus
Substrates and products: adenosine + H2O => inosine + NH3
Source tissue: kidney; lung
Subunits: monomer (1 * 40000 SDS-PAGE)
Molecular weight: 40000 Da (SDS-PAGE)
Purification: gel filtration, ion exchange chromatography, adenosine deaminase forms a complex with dipeptidyl peptidase II, during purification, it is noted that dipeptidyl peptidase II (DPPII; EC 3.4.14.2) fractions possesses adenosine deaminase activity at all steps
Names used: ADA; adenosine deaminase

Vistoli, G.; Pedretti, A.; Alessandrini, L.; Casati, S.; Ciuffreda, P.; Meroni, G.; Santaniello, E. Enhanced activity or resistance of adenosine derivatives towards adenosine deaminase-catalyzed deamination: Influence of ribose modifications (2009), Bioorg. Med. Chem. Lett., 19, 2877-2879.
Organisms: Bos taurus
Protein: ADA (P56658)
Natural substrates and products: adenosine + H2O => inosine + NH3
Substrates and products: 2',3'-O-isopropylidenadenosine + H2O -> 2',3'-O-isopropylideninosine + NH3 (modeling studies); 2',3'-O-methoxymethylideneadenosine + H2O -> 2',3'-O-methoxymethylideneinosine + NH3 (modeling studies)
Specific activity: no activity with substrate 9H-(1-deoxy-3,4-O-isopropylidene-beta-D-psicofuranosyl)adenine, adenosine deaminase aptly transforms substrates largely modified at the 2- and 3-O-positions, whereas C-modification at the 1-position prevents the adenosine deaminase-catalyzed deamination; 0.9 µmol/min/mg (enzymatic data, conformational properties and docking scores for adenosine analogue 2,3-O-isopropylidenadenosine, modeling studies); 1 µmol/min/mg (substrate adenosine); 2 µmol/min/mg (enzymatic data, conformational properties and docking scores for adenosine analogue 2,3-O-methoxymethylideneadenosine, modeling studies)
Names used: ADA

Pospisilova, H.; Sebela, M.; Novak, O.; Frebort, I. Hydrolytic cleavage of N6-substituted adenine derivatives by eukaryotic adenine and adenosine deaminases (2008), Biosci. Rep., 28, 335-347.
Organisms: Arabidopsis thaliana, Saccharomyces cerevisiae, Schizosaccharomyces pombe
Protein: MAPDA (Q8LPL7) [Arabidopsis thaliana]; AAH1 (P53909) (this enzyme catalyses the reaction of EC 3.5.4.2 and EC 3.5.4.4; strain 23344c) [Saccharomyces cerevisiae]; dea2 (Q9P6I7) (this enzyme catalyses the reaction of EC 3.5.4.2 and EC 3.5.4.4; wild-type 972 h) [Schizosaccharomyces pombe]
Substrates and products: adenine + H2O -> hypoxanthine + NH3 [Schizosaccharomyces pombe]; adenine + H2O -> ? + NH3 [Arabidopsis thaliana]; adenosine + H2O -> inosine + NH3 (1.4% of the activity of adenine) [Saccharomyces cerevisiae]; adenosine + H2O -> inosine + NH3 (2.0% of the activity of adenine) [Schizosaccharomyces pombe]; adenosine + H2O => inosine + NH3 (30% of the activity of adenine) [Arabidopsis thaliana]; adenosine 3'-monophosphate + H2O -> inosine 3'-monophosphate + NH3 (56% of the activity of adenine) [Arabidopsis thaliana]; adenosine 3'-phosphate + H2O -> inosine 3'-phosphate + NH3 (3.3% of the activity of adenine) [Saccharomyces cerevisiae]; adenosine 3'-phosphate + H2O -> inosine 3'-phosphate + NH3 (4.5% of the activity of adenine) [Schizosaccharomyces pombe]; ATP + H2O -> ITP + NH3 (3.3% of the activity of adenine) [Schizosaccharomyces pombe, Saccharomyces cerevisiae]; ATP + H2O -> ITP + NH3 (68% of the activity of adenine) [Arabidopsis thaliana]; does not cleave cytokinins [Arabidopsis thaliana]; N6-isopentenyladenosine + H2O -> ? (1.9% of the activity of adenine) [Schizosaccharomyces pombe]; N6-isopentenyladenosine + H2O -> inosine + 3-methylbut-3-en-1-amine (1.2% of the activity of adenine) [Saccharomyces cerevisiae]
KM: 0.032 mM for adenine [Schizosaccharomyces pombe]
kcat: 0.005 s-1 for adenosine [Arabidopsis thaliana]
Specific activity: 326 nkat/mg with substrate adenine, reaction of EC 3.5.4.2, adenine deaminase [Schizosaccharomyces pombe]; 0.12 µmol/min/mg (0.033 mM adenosine in 0.2 M phosphate buffer (pH 6.7), 30°C) [Arabidopsis thaliana]
Molecular weight: 39630 Da (calculated) [Saccharomyces cerevisiae]; 39950 Da (calculated) [Arabidopsis thaliana]; 41200 Da (calculated) [Schizosaccharomyces pombe]
pH optimum: 6.7 (0.2 M phosphate buffer, 30°C) [Arabidopsis thaliana]; 6.7 (0.2 M phosphate buffer, 33°C) [Schizosaccharomyces pombe]; 7 (0.2 M phosphate buffer, 30-37°C) [Saccharomyces cerevisiae]
Temperature optimum: 30 °C (0.2 M phosphate buffer, pH 6.7) [Arabidopsis thaliana]; 30-37 °C (0.2 M phosphate buffer, pH 7.0) [Saccharomyces cerevisiae]; 33 °C (0.2 M phosphate buffer, pH 6.7) [Schizosaccharomyces pombe]
Storage: activity of purified protein is stable for 1-2 weeks when stored at 4°C at concentrations above 10 mg/ml with the addition of 20% (v/v) glycerol. Prolonged storage in solution is possible at -20°C with 50% (v/v) glycerol and at -80°C with 10-20% (v/v) glycerol or as freeze-dried powder [Schizosaccharomyces pombe, Saccharomyces cerevisiae]; activity of purified proteins is stable for 1-2 weeks when stored at 4°C at concentrations above 10 mg/ml with the addition of 20% (v/v) glycerol. Prolonged storage in solution is possible at -20°C with 50% (v/v) glycerol and at -80°C with 10-20% (v/v) glycerol or as freeze-dried powder [Arabidopsis thaliana]
Cloning: overexpression in Escherichia coli BL21 (DE3) [Schizosaccharomyces pombe, Saccharomyces cerevisiae, Arabidopsis thaliana]
Purification: using Ni2+-nitrilotriacetate (Ni2+-NTA) column chromatography [Saccharomyces cerevisiae]
Names used: ADA [Arabidopsis thaliana]; adenosine deaminase [Arabidopsis thaliana]

Poursharifi, P.; Saghiri, R.; Ebrahimi-Rad, M.; Nazem, H.; Pourpak, Z.; Moin, M.; Shams, S. Adenosine deaminase in patients with primary immunodeficiency syndromes: The analysis of serum ADA1 and ADA2 activities (2008), Clin. Biochem., 42, 1438-1443.
Organisms: Homo sapiens
Protein: patients with various primary immunodeficiency (PID) syndromes
Substrates and products: adenosine + H2O -> inosine + NH3
Specific activity: tADA and ADA2 levels are higher in patients with Chronic Granulomatous Disease (CGD), Leukocyte Adhesion Deficiency (LAD), hyper IgM (HIM) and Wiskott-Aldrich Syndrome (WAS) than those of corresponding controls. There is a significant elevation of tADA and ADA1 activities in IgA deficiency patients as compared to healthy individuals
Source tissue: blood serum
Application: diagnostics (serum tADA and ADA2 may serve as useful indicators for diagnosis of CGD, LADs, IgA deficiency, SCID, HIM and WAS patients as a supplementary laboratory test in combination with clinical, immunological, and other laboratory findings)
Names used: ADA; adenosine deaminase; TadA

Rosemberg, D.B.; Rico, E.P.; Senger, M.R.; Dias, R.D.; Bogo, M.R.; Bonan, C.D.; Souza, D.O. Kinetic characterization of adenosine deaminase activity in zebrafish (Danio rerio) brain (2008), Comp. Biochem. Physiol. B, 151, 96-101.
Organisms: Danio rerio
Natural substrates and products: adenosine + H2O -> inosine + NH3
Metals and ions: no effect on activity of Ca2+, Mg2+
Inhibitors (-): erythro-9-(2-hydroxy-3-nonyl)adenine (EHNA 0.1mM); Zn2+ (decrease of 31.3% on adenosine deamination in membranes is observed in the presence of 5 mM Zn2+)
KM: 0.19 mM for adenosine (membrane-bound ADA); 0.22 mM for adenosine (soluble fraction)
Specific activity: relative substrate specificity in nmol NH3/min/mg of protein, adenosine 11.2, 2-deoxyadenosine 23.6, guanosine 1.8, 2-deoxyguanosine 2.0 for the soluble fraction, adenosine 20.9, 2-deoxyadenosine 5.4, guanosine 1.7, 2-deoxyguanosine 1.8 for the membrane-bound adenosine deaminase
Localisation: membrane; soluble
Source tissue: brain
pH optimum: 5 (membrane-bound ADA); 6-7 (in soluble fraction)
pH range: 3.5-9
Temperature optimum: 45 °C (the temperature of 37°C is chosen for assays in order to lessen the risk of protein denaturation in both cellular fractions)
Temperature range: 25-60 °C
Names used: ADA; adenosine deaminase

Kisacik, B.; Akdogan, A.; Yilmaz, G.; Karadag, O.; Yilmaz, F.M.; Koklu, S.; Yuksel, O.; Ertenli, A.I.; Kiraz, S. Serum adenosine deaminase activities during acute attacks and attack-free periods of familial Mediterranean fever (2009), Eur. J. Intern. Med., 20, 44-47.
Organisms: Homo sapiens
Protein: patients with familial mediterranean fever
Substrates and products: adenosine + H2O -> inosine + NH3
Specific activity: patients with fever attack have significantly higher adenosine deaminase levels in plasma compared to attack-free periods and healthy control group
Source tissue: blood serum
Application: diagnostics (adenosine deaminase may be used as a supportive marker to differentiate familial mediterranean fever attacks from attack-free periods)
Names used: ADA; adenosine deaminase

Medici, R.; Lewkowicz, E.S.; Iribarren, A.M. Arthrobacter oxydans as a biocatalyst for purine deamination (2008), FEMS Microbiol. Lett., 289, 20-26.
Organisms: Pseudarthrobacter oxydans
Natural substrates and products: adenosine + H2O => inosine + NH3 (ADA, nucleotide metabolism)
Substrates and products: 2',3'-dideoxyadenosine + H2O -> 2',3'-dideoxyinosine + NH3; 2'-deoxyadenosine + H2O -> 2'-deoxyinosine + NH3; 2,6-diaminopurine arabinoside + H2O -> arabinoguanosine + NH3; 2,6-diaminopurine riboside + H2O -> guanosine + NH3; 2,6-diaminopurine-2',3'-dideoxyriboside + H2O -> 2',3'-dideoxyguanosine + NH3; 2,6-diaminopurine-2'-deoxyriboside + H2O -> 2'-deoxyguanosine + NH3; 2-amino-6-chloropurine riboside + H2O -> guanosine + ?; 2-amino-6-methoxypurine riboside + H2O -> guanosine + ?; arabinoadenosine + H2O -> arabinoinosine + NH3
Thermal stability: 60 °C (ADA is still active when the reactions are carried out at 60°C)
Application: drug development (because these enzyme plays an important role in nucleotide metabolism, they are relevant targets in anticancer and antibacterial therapies)
Names used: ADA; adenosine deaminase

Ajloo, D.; Taghizadeh, E.; Saboury, A.A.; Bazyari, E.; Mahnam, K. Effects of surfactant, salt and solvent on the structure and activity of adenosine deaminase: molecular dynamic and spectrophotometric studies (2008), Int. J. Biol. Macromol., 43, 151-158.
Organisms: Bos taurus
Protein: ADA (P56658)
Substrates and products: adenosine + H2O -> inosine + NH3
Inhibitors (-): dodecyltrimethylammonium bromide (at low concentrations (approximately 0.1 mM), enzyme activity decreases, it increases at a slightly higher concentration (about 0.2 mM), and finally decreases again (about 0.3 mM), CD spectra of adenosine deaminase and DTAB, determination of helix content, MD calculations); ethanol (CD spectra of adenosine deaminase and EtOH, determination of helix content, MD calculations); methanol (MD calculations, discussion of effects); the trend of relative activity is directly proportional to helicity and inversely proportional to accessible surface area; Na2SO4 (CD spectra of adenosine deaminase and Na2SO4, determination of helix content, MD calculations, discussion of effects); NaCl (MD calculations, discussion of effects); Sodium dodecyl sulfate (at low concentrations (approximately 0.1 mM) enzyme activity decreases, it increases at a slightly higher concentration (about 0.4 mM), and finally decreases again (about 0.55 mM), CD spectra of adenosine deaminase and SDS, determination of helix content, MD calculations)
Source tissue: intestinal mucosa
Variants: effects of sodium dodecyl sulfate, dodecyltrimethylammonium bromide, sodium chloride, sodium sulfate, methanol and ethanol, on the structure and activity of adenosine deaminase are investigated by UV-Vis, circular dichroism spectrophotometry and molecular dynamics studies. Relative activity, experimental and computational helix content, total accessible surface area and exposed charged surface area are obtained. The relative activity of adenosine deaminase in the absence and the presence of denaturants is compared with structural results. It is shown that an increase in the surface area and a decrease in the amount of helicity are associated with a decrease in the activity of ADA
Names used: ADA; adenosine deaminase

Pence, S.; Erkutlu, I.; Kurtul, N.; Alptekin, M.; Tan, U. Effects of progesterone on total brain tissue adenosine deaminase activity in experimental epilepsy (2009), Int. J. Neurosci., 119, 204-213.
Organisms: Mus musculus
Substrates and products: adenosine + H2O -> inosine + NH3
Inhibitors (-): progesterone (progesterone decreases adenosine deaminase levels, adenosine deaminase levels show regional specificity with differences among the cerebral hemispheres, cerebellum, and brainstems structures)
Source tissue: brain (tissue)
Application: drug development (progesterone treatment may prevent epileptic activity by decreasing adenosine deaminase levels)
Names used: ADA; adenosine deaminase

Sibani, S.; Rampakakis, E.; Di Paola, D.; Zannis-Hadjopoulos, M. Fine mapping and functional activity of the adenosine deaminase origin in murine embryonic fibroblasts (2008), J. Cell. Biochem., 104, 773-784.
Organisms: Mus musculus
Source tissue: MEF cell
Names used: adenosine deaminase; MadA

Kosugi, T.; Nakanishi, I.; Kitaura, K. Binding free energy calculations of adenosine deaminase inhibitor and the effect of methyl substitution in inhibitors (2009), J. Chem. Inf. Model., 49, 615-622.
Organisms: Mus musculus
Protein: Ada (P03958)
Inhibitors (-): 1-[(1R)-1-(hydroxymethyl)-3-(6-[[(1-methyl-1H-benzimidazol-2-yl)acetyl]amino]-1H-indol-1-yl)propyl]-1H-imidazole-4-carboxamide; 1-[(1R)-1-(hydroxymethyl)-3-naphthalen-1-ylpropyl]-1H-imidazole-4-carboxamide; 1-[(1R)-1-(hydroxymethyl)-3-phenylpropyl]-1H-imidazole-4-carboxamide; 1-[(1R)-2-hydroxy-1-phenylethyl]-1H-imidazole-4-carboxamide; 1-[(1R)-3-[6-(acetylamino)-1H-indol-1-yl]-1-(hydroxymethyl)propyl]-1H-imidazole-4-carboxamide; 1-[(1R)-3-[6-(hexanoylamino)-1H-indol-1-yl]-1-(hydroxymethyl)propyl]-1H-imidazole-4-carboxamide; 1-[(1R,2S)-2-hydroxy-1-(2-naphthalen-1-ylethyl)propyl]-1H-imidazole-4-carboxamide
Ki: 0.000077 mM for 1-[(1R)-1-(hydroxymethyl)-3-(6-[[(1-methyl-1H-benzimidazol-2-yl)acetyl]amino]-1H-indol-1-yl)propyl]-1H-imidazole-4-carboxamide; 0.00011 mM for 1-[(1R,2S)-2-hydroxy-1-(2-naphthalen-1-ylethyl)propyl]-1H-imidazole-4-carboxamide; 0.00024 mM for 1-[(1R)-3-[6-(hexanoylamino)-1H-indol-1-yl]-1-(hydroxymethyl)propyl]-1H-imidazole-4-carboxamide; 0.0068 mM for 1-[(1R)-1-(hydroxymethyl)-3-naphthalen-1-ylpropyl]-1H-imidazole-4-carboxamide; 0.013 mM for 1-[(1R)-3-[6-(acetylamino)-1H-indol-1-yl]-1-(hydroxymethyl)propyl]-1H-imidazole-4-carboxamide; 0.059 mM for 1-[(1R)-1-(hydroxymethyl)-3-phenylpropyl]-1H-imidazole-4-carboxamide; 0.54 mM for 1-[(1R)-2-hydroxy-1-phenylethyl]-1H-imidazole-4-carboxamide
Crystal structure: the binding free energies of a series of adenosine deaminase inhibitors are calculated, and the structure-activity relationship is investigated, the inhibitor recognition mechanism of adenosine deaminase and the effect of methyl substitution in inhibitors are discussed on the basis of the analysis of MD trajectories
Application: drug development (adenosine deaminase inhibitors have potential as anti-inflammatory drugs or immunosuppressants)
Names used: ADA; adenosine deaminase

La Motta, C.; Sartini, S.; Mugnaini, L.; Salerno, S.; Simorini, F.; Taliani, S.; Marini, A.M.; Da Settimo, F.; Lavecchia, A.; Novellino, E.; Antonioli, L.; Fornai, M.; Blandizzi, C.; Del Tacca, M. Exploiting the pyrazolo[3,4-d]pyrimidin-4-one ring system as a useful template to obtain potent adenosine deaminase inhibitors (2009), J. Med. Chem., 52, 1681-1692.
Organisms: Bos taurus
Protein: ADA (P56658)
Substrates and products: adenosine + H2O => inosine + NH3
Inhibitors (-): 1-(4-benzylphenyl)-3-[4-[(4-oxo-4,5-dihydro-2H-pyrazolo[3,4-d]pyrimidin-2-yl)methyl]phenyl]urea; 1-(4-fluorophenyl)-3-[4-[(4-oxo-4,5-dihydro-2H-pyrazolo[3,4-d]pyrimidin-2-yl)methyl]phenyl]urea; 1-(4-methoxyphenyl)-3-[4-[(4-oxo-4,5-dihydro-2H-pyrazolo[3,4-d]pyrimidin-2-yl)methyl]phenyl]urea; 1-benzyl-3-[4-[(4-oxo-4,5-dihydro-2H-pyrazolo[3,4-d]pyrimidin-2-yl)methyl]phenyl]urea; 1-[4-(dimethylamino)phenyl]-3-[4-[(4-oxo-4,5-dihydro-2H-pyrazolo[3,4-d]pyrimidin-2-yl)methyl]phenyl]urea; 1-[4-[(4-oxo-4,5-dihydro-2H-pyrazolo[3,4-d]pyrimidin-2-yl)methyl]phenyl]-3-(4-phenoxyphenyl)urea; 1-[4-[(4-oxo-4,5-dihydro-2H-pyrazolo[3,4-d]pyrimidin-2-yl)methyl]phenyl]-3-phenylurea; 1-[4-[(4-oxo-4,5-dihydro-2H-pyrazolo[3,4-d]pyrimidin-2-yl)methyl]phenyl]-3-[4-(trifluoromethyl)phenyl]urea; 4-fluoro-N-[4-[(4-oxo-4,5-dihydro-2H-pyrazolo[3,4-d]pyrimidin-2-yl)methyl]phenyl]benzamide; 4-methoxy-N-[4-[(4-oxo-4,5-dihydro-2H-pyrazolo[3,4-d]pyrimidin-2-yl)methyl]phenyl]benzamide; erythro-9-(2-hydroxy-3-nonyl)adenine; N-[4-[(4-oxo-4,5-dihydro-2H-pyrazolo[3,4-d]pyrimidin-2-yl)methyl]phenyl]-2-phenylacetamide; N-[4-[(4-oxo-4,5-dihydro-2H-pyrazolo[3,4-d]pyrimidin-2-yl)methyl]phenyl]-4-(trifluoromethyl)benzamide; N-[4-[(4-oxo-4,5-dihydro-2H-pyrazolo[3,4-d]pyrimidin-2-yl)methyl]phenyl]benzamide
Ki: 0.0000016 mM for 1-[4-[(4-oxo-4,5-dihydro-2H-pyrazolo[3,4-d]pyrimidin-2-yl)methyl]phenyl]-3-[4-(trifluoromethyl)phenyl]urea (30°C, pH 7.10); 0.0000096 mM for 4-fluoro-N-[4-[(4-oxo-4,5-dihydro-2H-pyrazolo[3,4-d]pyrimidin-2-yl)methyl]phenyl]benzamide (30°C, pH 7.4); 0.0000114 mM for erythro-9-(2-hydroxy-3-nonyl)adenine (30°C, pH 7.15); 0.0000115 mM for 1-(4-fluorophenyl)-3-[4-[(4-oxo-4,5-dihydro-2H-pyrazolo[3,4-d]pyrimidin-2-yl)methyl]phenyl]urea (30°C, pH 7.9); 0.0000201 mM for 1-[4-(dimethylamino)phenyl]-3-[4-[(4-oxo-4,5-dihydro-2H-pyrazolo[3,4-d]pyrimidin-2-yl)methyl]phenyl]urea (30°C, pH 7.11); 0.0000242 mM for 1-[4-[(4-oxo-4,5-dihydro-2H-pyrazolo[3,4-d]pyrimidin-2-yl)methyl]phenyl]-3-phenylurea (30°C, pH 7.7); 0.000051 mM for N-[4-[(4-oxo-4,5-dihydro-2H-pyrazolo[3,4-d]pyrimidin-2-yl)methyl]phenyl]-4-(trifluoromethyl)benzamide (30°C, pH 7.5); 0.0001265 mM for N-[4-[(4-oxo-4,5-dihydro-2H-pyrazolo[3,4-d]pyrimidin-2-yl)methyl]phenyl]benzamide (30°C, pH 7.2); 0.0001556 mM for 4-methoxy-N-[4-[(4-oxo-4,5-dihydro-2H-pyrazolo[3,4-d]pyrimidin-2-yl)methyl]phenyl]benzamide (30°C, pH 7.3); 0.0002827 mM for 1-(4-methoxyphenyl)-3-[4-[(4-oxo-4,5-dihydro-2H-pyrazolo[3,4-d]pyrimidin-2-yl)methyl]phenyl]urea (30°C, pH 7.8); 0.000478 mM for N-[4-[(4-oxo-4,5-dihydro-2H-pyrazolo[3,4-d]pyrimidin-2-yl)methyl]phenyl]-2-phenylacetamide (30°C, pH 7.6); 0.000857 mM for 1-benzyl-3-[4-[(4-oxo-4,5-dihydro-2H-pyrazolo[3,4-d]pyrimidin-2-yl)methyl]phenyl]urea (30°C, pH 7.14); 0.00108 mM for 1-[4-[(4-oxo-4,5-dihydro-2H-pyrazolo[3,4-d]pyrimidin-2-yl)methyl]phenyl]-3-(4-phenoxyphenyl)urea (30°C, pH 7.13); 0.00186 mM for 1-(4-benzylphenyl)-3-[4-[(4-oxo-4,5-dihydro-2H-pyrazolo[3,4-d]pyrimidin-2-yl)methyl]phenyl]urea (30°C, pH 7.12)
Source tissue: spleen
Crystal structure: molecular modeling enzyme-inhibitor, docking simulations enzyme-inhibitor, drug design
Names used: ADA; adenosine deaminase